RHEA:31419: (2Z,6E)-farnesyl diphosphate = (-)-beta-curcumene + diphosphate

Left side:
- (2Z,6E)-farnesyl diphosphate [2-cis,6-trans-farnesyl diphosphate(3−)]: CHEBI:162247; formula C15H25O7P2, charge -3; SMILES CC(C)=CCC/C(C)=C/CC/C(C)=C\COP(=O)([O-])OP(=O)([O-])[O-]
Right side:
- (-)-beta-curcumene [(−)-β-curcumene]: CHEBI:62760; formula C15H24, charge 0; SMILES CC(C)=CCC[C@@H](C)C1=CCC(C)=CC1
- diphosphate [diphosphate(3−)]: CHEBI:33019; formula HO7P2, charge -3; SMILES O=P([O-])([O-])OP(=O)([O-])O
Reaction SMILES (left to right): CC(C)=CCC/C(C)=C/CC/C(C)=C\COP(=O)([O-])OP(=O)([O-])[O-]>>CC(C)=CCC[C@@H](C)C1=CCC(C)=CC1.O=P([O-])([O-])OP(=O)([O-])O
Status: approved, chemically balanced.

Enzymes curated in Swiss-Prot (3 proteins, 2 organisms):
- Nicotiana tabacum (Common tobacco): EAS3, 5-epi-aristolochene synthase (Q40577; physiological direction left-to-right; experimental; PMID:20175559, PMID:20201526)
- Zea mays (Maize): TPS5A, Sesquithujene synthase A (Q6JD70; physiological direction left-to-right; experimental; PMID:15075399, PMID:25940560); TPS4, 7-epi-sesquithujene synthase (Q6JD73; physiological direction left-to-right; experimental; PMID:15075399, PMID:25940560)

Literature: PMID:20201526, PMID:20175559
